# PerR regulon

Organism: Staphylococcus carnosus subsp. carnosus TM300
Source: RegPrecise 3
Regulator type: Transcription factor
Regulation mode: repressor
Size: 14 genes in 7 operons
Method: comparative genomics reconstruction; positions are relative to the first gene's start codon

Regulated operons:
- sufC-sufD-sufS-nifU-sufB. Site: TTAAAATTATTATAA at -58 (score 5.7). Genes: sufC (Sca_0458): putative ABC transporter ATP-binding protein; sufD (Sca_0459): hypothetical protein; sufS (Sca_0460): putative selenocysteine lyase; nifU (Sca_0461): NifU-like protein; sufB (Sca_0462): putative FeS assembly protein SufB.
- perR. Site: TAATAATTATTATTA at -36 (score 5.6). Genes: perR (Sca_1434): peroxide-responsive repressor PerR.
- katA. Site: TTATAATTATTCTAA at -33 (score 5.8). Genes: katA (Sca_2336): catalase.
- hemE-hemH-hemY. Site: TTAGAATGATTTTAT at -32 (score 4.9). Genes: hemE (Sca_1408): uroporphyrinogen-III decarboxylase; hemH (Sca_1407): ferrochelatase; hemY (Sca_1406): protoporphyrinogen oxidase.
- fur. Site: TTAAAATGATTATAA at -40 (score 5.5). Genes: fur (Sca_1124): iron uptake regulatory protein Fur.
- dps. Sites: TTAGAATTATTTTAA at -111 (score 5.5); TTAGAATTATTATAA at -70 (score 5.8); TAATAGTTATTATAA at -53 (score 5.2). Genes: dps (Sca_1644): metalloregulation DNA-binding stress protein.
- ahpC-ahpF. Site: TTAGAATTATTATAA at -95 (score 5.8). Genes: ahpC (Sca_0039): alkyl hydroperoxide reductase subunit C; ahpF (Sca_0038): alkyl hydroperoxide reductase subunit F.

Biological process: Oxidative stress response
Effector: Hydrogen peroxide; Manganese ion, (Mn2+); Iron ion, (Fe2+)
Regulator family: FUR
Regulator locus tag: Sca_1434
Regulog: PerR - Staphylococcaceae
